Metabolic pathways in IBM skeletal muscle
Modifying muscle metabolic dysregulation in inclusion body myositis with pioglitazone: a single-arm trial. Brittany L. Adler, et al. Nat Commun. 2026;17(NA). PMC13136323, F3

Detected metabolites in KEGG pathways for A glutathione metabolism and B glycolysis, TCA cycle, and oxidative phosphorylation in muscle tissue from patients with inclusion body myositis (IBM, n = 15) compared to controls (n = 5). The color gradient represents the Log2 fold change (log2FC), with yellow representing metabolites with greater abundance in IBM and blue those with lower abundance in IBM samples. Metabolites highlighted in red indicate a false discovery rate (FDR) < 0.05. Source data are provided as a Source data file. KEGG Kyoto Encyclopedia of Genes and Genomes. TCA tricarboxylic acid. CI – CV = complex I – V. NADH nicotinamide adenine dinucleotide plus hydrogen. NAD + = Nicotinamide adenine dinucleotide. ADP Adenosine diphosphate. ATP Adenosine triphosphate
